3 reactions in ModelSEED biochemistry, ordered through shared intermediates.

1. NAD+ phosphohydrolase (rxn00076): H2O + NAD => AMP + 2 H+ + Nicotinamide ribonucleotide. EC 3.6.1.22, 3.6.1.9; dG'0 -10.3 +/- 1.8 kcal/mol (dGPredictor)
2. Nicotinamide ribonucleotide phosphohydrolase (rxn01670): H2O + Nicotinamide ribonucleotide <=> Phosphate + N-Ribosylnicotinamide. EC 3.1.3.5
3. NADP+ 2'-phosphohydrolase (rxn00088): H2O + NADP => NAD + Phosphate. EC 3.1.3.-, 3.1.3.2; dG'0 -5.0 +/- 2.1 kcal/mol (dGPredictor)

The MetaCyc pathway above is NAD salvage pathway III (to nicotinamide riboside).
Classes: NAD Biosynthesis; NAD Metabolism; Cofactor, Prosthetic Group, Electron Carrier, and Vitamin Biosynthesis